5-diphospho-1D-myo-inositol pentakisphosphate (Homo sapiens): relations recorded in Recon X
These relations were computed from reaction records, so a cited paper may support only one of the underlying steps.

5-diphospho-1D-myo-inositol pentakisphosphate is used to produce myo-inositol hexakisphosphate(12-) [PMID 11502751].